OptFlux repository model iTO977: Fructose and mannose metabolism
Organism: Saccharomyces cerevisiae S288C
6 reactions and 6 genes.

1. 1-phosphofructokinase (fructose 1-phosphate kinase) (U1_), EC 2.7.1.56
   D-fructose 1-phosphate_C6H13O9P + ATP_C10H16N5O13P3 => beta-D-fructofuranose 1,6-bisphosphate_C6H14O12P2 + ADP_C10H15N5O10P2  (cytoplasm)

2. Phosphomannomutase (SEC53), EC 5.4.2.8
   D-mannose 6-phosphate_C6H13O9P <=> D-mannose 1-phosphate_C6H13O9P  (cytoplasm)
   Genes: SEC53

3. Mannose-1-phosphate guanyltransferase (PSA1), EC 2.7.7.13
   D-mannose 1-phosphate_C6H13O9P + GTP_C10H16N5O14P3 => diphosphate_H4O7P2 + GDP-mannose_C16H25N5O16P2  (cytoplasm)
   Genes: PSA1

4. Mannose-6-phosphate isomerase (PMI40), EC 5.3.1.8
   D-mannose 6-phosphate_C6H13O9P <=> beta-D-fructofuranose 6-phosphate_C6H13O9P  (cytoplasm)
   Genes: PMI40

5. 6-phosphofructo-2-kinase 1 (PFK26), EC 2.7.1.105
   ATP_C10H16N5O13P3 + beta-D-fructofuranose 6-phosphate_C6H13O9P => D-fructose 2,6-bisphosphate_C6H14O12P2 + ADP_C10H15N5O10P2  (cytoplasm)
   Genes: PFK26 or PFK27

6. Fructose-2,6-bisphosphatase (FBP26), EC 3.1.3.46
   D-fructose 2,6-bisphosphate_C6H14O12P2 => phosphate_H3O4P + beta-D-fructofuranose 6-phosphate_C6H13O9P  (cytoplasm)
   Genes: FBP26

Genes: PSA1, SEC53, FBP26, PMI40, PFK26, PFK27